MNXR120961: reaction in the MetaNetX namespace

Reaction: S-adenosyl-L-homocysteine (MNXM1102167) + 3-hydroxy-4-methyl-L-kynurenine (MNXM164230) + H(+) (MNXM1) = S-adenosyl-L-methionine (MNXM1363767) + 3-hydroxy-L-kynurenine (MNXM728564)
Mass and charge balanced.
Compounds:
- S-adenosyl-L-homocysteine (MNXM1102167; chebi:57856), C14H20N6O5S, charge 0, SMILES NC1=NC=NC2=C1N=CN2[C@@H]1O[C@H](CSCC[C@H]([NH3+])C(=O)[O-])[C@@H](O)[C@H]1O
- 3-hydroxy-4-methyl-L-kynurenine (MNXM164230; chebi:141609), C11H14N2O4, charge 0, SMILES CC1=CC=C(C(=O)C[C@H]([NH3+])C(=O)[O-])C(N)=C1O
- H(+) (MNXM1; mnx:PROTON), H, charge 1, SMILES [H+]
- S-adenosyl-L-methionine (MNXM1363767; chebi:59789), C15H23N6O5S, charge 1, SMILES C[S+](CC[C@H]([NH3+])C(=O)[O-])C[C@H]1O[C@@H](N2C=NC3=C2N=CN=C3N)[C@H](O)[C@@H]1O
- 3-hydroxy-L-kynurenine (MNXM728564; chebi:58125), C10H12N2O4, charge 0, SMILES NC1=C(O)C=CC=C1C(=O)C[C@H]([NH3+])C(=O)[O-]
EC numbers: 2.1.1.M26

The same reaction in each source database:
- MetaCyc RXN-17499: S-adenosyl-L-methionine + 3-hydroxy-L-kynurenine => S-adenosyl-L-homocysteine + 3-hydroxy-4-methyl-L-kynurenine + H+
- Rhea 57340: 3-hydroxy-L-kynurenine + S-adenosyl-L-methionine = 3-hydroxy-4-methyl-L-kynurenine + S-adenosyl-L-homocysteine + H(+)
- ModelSEED rxn41498: S-Adenosyl-L-methionine + 3-Hydroxykynurenine = S-Adenosyl-homocysteine + H+ + 3-hydroxy-4-methyl-L-kynurenine
